A KEGG ortholog group

[Functional classification]
KEGG Orthology (KO) > Brite Hierarchies > Protein families: genetic information processing > Messenger RNA biogenesis
Messenger RNA biogenesis > Eukaryotic type > mRNA surveillance and transport factors > mRNA cycle factors > P-body specific factors

This ortholog is protein nanos 2.
KEGG ortholog K18760
Symbol: NANOS2, NOS2

[Genes in model organisms]
Homo sapiens (human): NANOS2
Mus musculus (house mouse): Nanos2
Rattus norvegicus (rat): Nanos2

[References]
Saga Y. Function of Nanos2 in the male germ cell lineage in mice. Cell Mol Life Sci 67:3815-22 (2010) doi:10.1007/s00018-010-0456-x
